Organism: Bacillus subtilis (strain 168)

Sub-pathway: L-ornithine and urea from L-arginine
Step 1 of 1: Arginase, gene rocF (BSU40320), UniProt P39138, EC 3.5.3.1
  L-arginine + H2O = urea + L-ornithine [RHEA:20569] PMID:7540694
  Cofactors: Mn(2+)
  Regulation: Allosterically activated by L-arginine.
  Function: Catalyzes the hydrolysis of L-arginine into urea and L-ornithine (PubMed:7540694). Required for growth on arginine as a nitrogen source (PubMed:7540694).
  Evidence for the pathway: experimental (PMID:7540694)

Pathway: urea cycle (nitrogen metabolism) in Bacillus subtilis (strain 168).
